Interactions between SOX factors and Wnt/Beta-catenin signaling in development and disease
Interactions between SOX factors and Wnt/β-catenin signaling in development and disease. Jay D Kormish, et al. Dev Dyn. ;239(1):56-68. PMC3269784, F1

In the absence of a Wnt signal the destruction complex including Axin, APC and the kinase GSK3, phosphorylates (P) β-catenin. Phosphorylated β-catenin is recognized by the E3 ubiquitin (Ub) ligase β-TrCP and targeted for proteosome degradation. Wnt signaling inactivates the destruction complex, as a result β-catenin translocates into the nucleus, where it interacts with TCF/LEF transcription factors and co-activators such as CBP/p300, to stimulate transcription. In the absence of Wnt signaling, DNA-bound TCFs interact with transcriptional co-repressors such as, Tle/Groucho to keep target genes turned off.
